MNXR207225: reaction in the MetaNetX namespace

Reaction: (2S)-hydroxybutanoate (MNXM1363881) [side 1] + (S)-lactate (MNXM1371363) [side 2] = (2S)-hydroxybutanoate (MNXM1363881) [side 2] + (S)-lactate (MNXM1371363) [side 1]
Mass and charge balanced. Transport between compartments.
Compounds:
- (2S)-hydroxybutanoate (MNXM1363881; chebi:73709), C4H7O3, charge -1, SMILES CC[C@H](O)C(=O)[O-]
- (S)-lactate (MNXM1371363; chebi:16651), C3H5O3, charge -1, SMILES C[C@H](O)C(=O)[O-]

The same reaction in each source database:
- VMH r2090: 2-Hydroxybutyrate [cytosol] + L-lactate [extracellular] => 2-Hydroxybutyrate [extracellular] + L-lactate [cytosol]
